Regulatory module: Module M17: pigment biosynthetic process
Species: Bacillus subtilis subsp. subtilis str. 168
Database: Abasy Atlas
Enriched processes: pigment biosynthetic process (GO:0046148, q = 9.3e-05)
Method: natural decomposition of the regulatory network into locally independent modules

Genes:
- cypX: cytochrome P450 CypX
- yisI: aspartyl-phosphate phosphatase YisI
- yvmA: MFS transporter
- yvmB: HTH-type transcriptional regulator YvmB
- yvmC: hypothetical protein
